RPS17: pathway-derived functional interactions
Reactome functional interaction network. Organism: Homo sapiens.

- RPS17 acts on [catalysis, same complex, shared input] EEF1A1, EIF2S1, EIF2S2, EIF2S3.
- RPS17 acts on and is acted on by [catalysis, same complex, shared input] FAU, RPL10, RPL10A, RPL11, RPL12, RPL13, RPL13A, RPL14, RPL15, RPL17, RPL18, RPL18A, RPL19, RPL21, RPL22, RPL23, RPL23A, RPL24, RPL26, RPL27, RPL27A, RPL28, RPL29, RPL3, RPL30, RPL31, RPL32, RPL34, RPL35, RPL35A, RPL36, RPL36A, RPL37, RPL37A, RPL38, RPL39, RPL4, RPL41, RPL5, RPL6, RPL7, RPL7A, RPL8, RPL9, RPLP0, RPLP1, RPLP2, RPS10, RPS11, RPS12, RPS13, RPS14, RPS15, RPS15A, RPS16, RPS18, RPS19, RPS2, RPS20, RPS21, RPS23, RPS24, RPS25, RPS26, RPS27, RPS27A, RPS28, RPS29, RPS3, RPS3A, RPS4X, RPS4Y1, RPS5, RPS6, RPS7, RPS8, RPS9, RPSA, UBA52.
- RPS17 is acted on by [activation, same complex, shared input] CSNK1D, CSNK1E.
- RPS17 is acted on by [activation, shared input] EIF5.
- RPS17 is acted on by [activation] BUD23, DNAJC3, GRSF1.
- RPS17 is acted on by [catalysis, same complex, shared input] NOB1, SECISBP2.
- RPS17 is acted on by [catalysis] SEC11A, SEC11C, SPCS1, SPCS2, SPCS3.
- RPS17 is functionally linked, without direction, to [same complex, shared input] CASC3, DDOST, EEFSEC, EIF1AX, EIF3A, EIF3B, EIF3C, EIF3D, EIF3E, EIF3F, EIF3G, EIF3H, EIF3I, EIF3J, EIF3K, EIF3L, EIF3M, EIF4A1, EIF4A2, EIF4A3, EIF4B, EIF4E, EIF4G1, EIF4H, EIF5B, ETF1, GSPT1, GSPT2, IMPACT, MAGOH, MAGOHB, NCBP1, NCBP2, PABPC1, PPP2CA, PPP2R1A, PPP2R2A, RBM8A, RNPS1, RPN1, RPN2, SEC61B, SEC61G, SMG1, SMG5, SMG6, SMG7, SMG8, SMG9, SRP14, SRP19, SRP54, SRP68, SRP72, SRP9, SRPRA, SRPRB, SSR1, SSR2, SSR3, SSR4, TRAM1, UPF1, UPF2, UPF3A, UPF3B.
- RPS17 is functionally linked, without direction, to [same complex] BYSL, EIF2AK4, GCN1, LTV1, PNO1, RIOK1, RIOK2, RPP14, RPP21, RPP25, RPP30, RPP38, RPP40, TSR1.
- RPS17 is functionally linked, without direction, to [shared input] DCP1A, EEF2, PNRC2, RIOK3.